RHEA:62832: methyl 8-{[alpha-L-fucosyl-(1->2)-beta-D-galactosyl-(1->4)-N-acetyl-beta-D-glucosaminyl]oxy}nonanoate + GDP-beta-L-fucose = methyl 8-{[alpha-L-Fuc-(1->2)-beta-D-Gal-(1->4)-[alpha-L-Fuc-(1->3)]-beta-D-GlcNAc]oxy}nonanoate + GDP + H(+)

Participants:
- methyl 8-{[alpha-L-fucosyl-(1->2)-beta-D-galactosyl-(1->4)-N-acetyl-beta-D-glucosaminyl]oxy}nonanoate [methyl 8-{[α-L-fucosyl-(1→2)-β-D-galactosyl-(1→4)-N-acetyl-β-D-glucosaminyl]oxy}nonanoate]: CHEBI:145936; formula C30H53NO17, charge 0; SMILES COC(=O)CCCCCCCCO[C@@H]1O[C@H](CO)[C@@H](O[C@@H]2O[C@H](CO)[C@H](O)[C@H](O)[C@H]2O[C@@H]2O[C@@H](C)[C@@H](O)[C@@H](O)[C@@H]2O)[C@H](O)[C@H]1NC(C)=O
- GDP-beta-L-fucose [GDP-β-L-fucose(2−)]: CHEBI:57273; formula C16H23N5O15P2, charge -2; SMILES C[C@@H]1O[C@H](OP(=O)([O-])OP(=O)([O-])OC[C@H]2O[C@@H](n3cnc4c(=O)[nH]c(N)nc43)[C@H](O)[C@@H]2O)[C@@H](O)[C@H](O)[C@@H]1O
- methyl 8-{[alpha-L-Fuc-(1->2)-beta-D-Gal-(1->4)-[alpha-L-Fuc-(1->3)]-beta-D-GlcNAc]oxy}nonanoate [methyl 8-{[α-L-fucopyranosyl-(1→3)-[α-L-fucopyranosyl-(1→2)-β-D-galactopyranosyl-(1→4)]-2-acetamido-2-deoxy-β-D-glucopyranosyl]oxy}nonanoate]: CHEBI:59047; formula C36H63NO21, charge 0; SMILES COC(=O)CCCCCCCCO[C@@H]1O[C@H](CO)[C@@H](O[C@@H]2O[C@H](CO)[C@H](O)[C@H](O)[C@H]2O[C@@H]2O[C@@H](C)[C@@H](O)[C@@H](O)[C@@H]2O)[C@H](O[C@@H]2O[C@@H](C)[C@@H](O)[C@@H](O)[C@@H]2O)[C@H]1NC(C)=O
- GDP [GDP(3−)]: CHEBI:58189; formula C10H12N5O11P2, charge -3; SMILES Nc1nc2c(ncn2[C@@H]2O[C@H](COP(=O)([O-])OP(=O)([O-])[O-])[C@@H](O)[C@H]2O)c(=O)[nH]1
- H(+) [hydron]: CHEBI:15378; formula H, charge 1; SMILES [H+]
Reaction SMILES (left to right): COC(=O)CCCCCCCCO[C@@H]1O[C@H](CO)[C@@H](O[C@@H]2O[C@H](CO)[C@H](O)[C@H](O)[C@H]2O[C@@H]2O[C@@H](C)[C@@H](O)[C@@H](O)[C@@H]2O)[C@H](O)[C@H]1NC(C)=O.C[C@@H]1O[C@H](OP(=O)([O-])OP(=O)([O-])OC[C@H]2O[C@@H](N3/C=N\C4=C3N=C(N)NC4=O)[C@H](O)[C@@H]2O)[C@@H](O)[C@H](O)[C@@H]1O>>COC(=O)CCCCCCCCO[C@@H]1O[C@H](CO)[C@@H](O[C@@H]2O[C@H](CO)[C@H](O)[C@H](O)[C@H]2O[C@@H]2O[C@@H](C)[C@@H](O)[C@@H](O)[C@@H]2O)[C@H](O[C@@H]2O[C@@H](C)[C@@H](O)[C@@H](O)[C@@H]2O)[C@H]1NC(C)=O.NC1=NC2=C(N=CN2[C@@H]2O[C@H](COP(=O)([O-])OP(=O)([O-])[O-])[C@@H](O)[C@H]2O)C(=O)N1.[H+]
Status: approved, chemically balanced.

Literature: PMID:7721776
